MNXR150904: [Acyl-carrier-protein] acetyltransferase

Reaction: hexadecanoyl-CoA (MNXM1106160) + ACP (MNXM740696) = CoA (MNXM727276) + palmitoyl-[acyl-carrier protein] (MNXM728536)
Not balanced or not checked.
Compounds:
- hexadecanoyl-CoA (MNXM1106160; chebi:57379), C37H62N7O17P3S, charge -4, SMILES CCCCCCCCCCCCCCCC(=O)SCCNC(=O)CCNC(=O)[C@H](O)C(C)(C)COP(=O)([O-])OP(=O)([O-])OC[C@H]1O[C@@H](N2C=NC3=C2N=CN=C3N)[C@H](O)[C@@H]1OP(=O)([O-])[O-]
- ACP (MNXM740696; seedM:cpd11493)
- CoA (MNXM727276; chebi:57287), C21H32N7O16P3S, charge -4, SMILES CC(C)(COP(=O)([O-])OP(=O)([O-])OC[C@H]1O[C@@H](N2C=NC3=C2N=CN=C3N)[C@H](O)[C@@H]1OP(=O)([O-])[O-])[C@@H](O)C(=O)NCCC(=O)NCCS
- palmitoyl-[acyl-carrier protein] (MNXM728536; chebi:5697), C16H31OS*, charge 0, SMILES [*]SC(=O)CCCCCCCCCCCCCCC

The same reaction in each source database:
- ModelSEED rxn05458 ([Acyl-carrier-protein] acetyltransferase; FAS1_7_c; hexadecanoyl-ACP:[acyl-carrier-protein] transferase; palmitoyl-[acp]:CoA S-palmitoyltransferase): CoA + H+ + hexadecanoyl-acp = Palmitoyl-CoA + ACP
